EC 3.5.4.31: S-methyl-5'-thioadenosine deaminase (BRENDA)
Reaction: S-methyl-5'-thioadenosine + H2O = S-methyl-5'-thioinosine + NH3
Class: Hydrolases > Acting on carbon-nitrogen bonds, other than peptide bonds > In cyclic amidines
Synonyms: 5-methylthioadenosine deaminase, 5-methylthioadenosine/S-adenosylhomocysteine deaminase, DadD, MJ1541, MTA deaminase, MtaD, MTADA, PA3170, Tm0936
MetaCyc pathways: S-methyl-5'-thioadenosine degradation III

Hermann, J.C.; Marti-Arbona, R.; Fedorov, A.A.; Fedorov, E.; Almo, S.C.; Shoichet, B.K.; Raushel, F.M. Structure-based activity prediction for an enzyme of unknown function (2007), Nature, 448, 775-779.
Organisms: Thermotoga maritima
Protein: mtaD (Q9X034)
Natural substrates and products: S-methyl-5'-thioadenosine + H2O -> S-methyl-5'-thioinosine + NH3
Substrates and products: adenosine + H2O -> inosine + NH3
KM: 0.044 mM for S-methyl-5'-thioadenosine (pH and temperature not specified in the publication); 0.25 mM for adenosine (pH and temperature not specified in the publication)
kcat: 2.3 s-1 for adenosine (pH and temperature not specified in the publication); 7.2 s-1 for S-methyl-5'-thioadenosine (pH and temperature not specified in the publication)
kcat/KM: 9.2 mM-1 s-1 for adenosine (pH and temperature not specified in the publication); 140 mM-1 s-1 for S-methyl-5'-thioadenosine (pH and temperature not specified in the publication)
Crystal structure: X-ray crystal structure of the complex between Tm0936 and the product resulting from the deamination of SAH, S-inosylhomocysteine
Names used: 5-methylthioadenosine deaminase; 5-methylthioadenosine/S-adenosylhomocysteine deaminase (bifunctional enzyme EC 3.5.4.21/EC 3.5.4.28); MTA deaminase; Tm0936

Miller, D.; O'Brien, K.; Xu, H.; White, R.H. Identification of a 5'-deoxyadenosine deaminase in Methanocaldococcus jannaschii and its possible role in recycling the radical S-adenosylmethionine enzyme reaction product 5'-deoxyadenosine (2013), J. Bacteriol., 196, 1064-1072.
Organisms: Methanocaldococcus jannaschii, Methanocaldococcus jannaschii DSM 2661
Protein: dadD (Q58936) [Methanocaldococcus jannaschii, Methanocaldococcus jannaschii DSM 2661]
Natural substrates and products: S-methyl-5'-thioadenosine + H2O -> S-methyl-5'-thioinosine + NH3 [Methanocaldococcus jannaschii, Methanocaldococcus jannaschii DSM 2661]
Substrates and products: adenosine + H2O -> inosine + NH3 (low activity) [Methanocaldococcus jannaschii, Methanocaldococcus jannaschii DSM 2661]; S-methyl-5'-thioadenosine + H2O -> S-methyl-5'-thioinosine + NH3 (catalytic efficiency of the enzyme for 5'-deoxyadenosine is 1000fold higher than for S-methyl-5'-thioadenosine, and 10000fold higher than with S-adenosyl-L-homocysteine or adenosine) [Methanocaldococcus jannaschii, Methanocaldococcus jannaschii DSM 2661]
Metals and ions: Fe2+ (the activity found in the enzymes expressed with added Zn(II) and added Fe(II) are 2fold higher than when expressed with Ni(II) or without additional metal) [Methanocaldococcus jannaschii]; metal-dependent enzyme. The metal can not be removed from the enzyme nor can the nature of the catalytic metal be established. Dialysis of the wild-type enzyme for 3 days against a dipicolinic acid containing buffer fails to show any lowering enzyme activity, again indicating that chelation is not able to remove the bound metal in the active site. The catalytic metal is not removed by EDTA [Methanocaldococcus jannaschii]; Ni2+ (the activity found in the enzymes expressed with added Zn(II) and added Fe(II) are 2fold higher than when expressed with Ni(II) or without additional metal) [Methanocaldococcus jannaschii]; Zn2+ (the activity found in the enzymes expressed with added Zn(II) and added Fe(II) are 2fold higher than when expressed with Ni(II) or without additional metal) [Methanocaldococcus jannaschii]
Activators (+): EDTA (stimulates) [Methanocaldococcus jannaschii]
Inhibitors (-): the presence of 0.02 M dithiothreitol has no effect on the enzymatic activity [Methanocaldococcus jannaschii]
KM: 0.022 mM for S-methyl-5'-thioadenosine (pH and temperature not specified in the publication, mutant enzyme Y136R) [Methanocaldococcus jannaschii]; 0.022 mM for S-methyl-5'-thioadenosine (mutant enzyme Y136R, at pH 9.0 and 60°C) [Methanocaldococcus jannaschii]; 0.048 mM for S-methyl-5'-thioadenosine (pH and temperature not specified in the publication, mutant enzyme E150R) [Methanocaldococcus jannaschii]; 0.048 mM for S-methyl-5'-thioadenosine (mutant enzyme E150R, at pH 9.0 and 60°C) [Methanocaldococcus jannaschii]; 0.072 mM for adenosine (mutant enzyme Y136R, at pH 9.0 and 60°C) [Methanocaldococcus jannaschii]; 0.073 mM for S-methyl-5'-thioadenosine (pH and temperature not specified in the publication, mutant enzyme Y136R/E150R) [Methanocaldococcus jannaschii]; 0.073 mM for S-methyl-5'-thioadenosine (mutant enzyme Y136R/E150R, at pH 9.0 and 60°C) [Methanocaldococcus jannaschii]; 0.11 mM for S-methyl-5'-thioadenosine (pH and temperature not specified in the publication, wild-type enzyme) [Methanocaldococcus jannaschii]; 0.11 mM for S-methyl-5'-thioadenosine (wild type enzyme, at pH 9.0 and 60°C) [Methanocaldococcus jannaschii]; 0.15 mM for adenosine (mutant enzyme E150R, at pH 9.0 and 60°C) [Methanocaldococcus jannaschii]; 0.15 mM for adenosine (wild type enzyme, at pH 9.0 and 60°C) [Methanocaldococcus jannaschii]
kcat: 1.39 s-1 for S-methyl-5'-thioadenosine (pH and temperature not specified in the publication, mutant enzyme Y136R/E150R) [Methanocaldococcus jannaschii]; 1.39 s-1 for S-methyl-5'-thioadenosine (mutant enzyme Y136R/E150R, at pH 9.0 and 60°C) [Methanocaldococcus jannaschii]; 110 s-1 for adenosine (mutant enzyme E150R, at pH 9.0 and 60°C) [Methanocaldococcus jannaschii]; 110 s-1 for adenosine (wild type enzyme, at pH 9.0 and 60°C) [Methanocaldococcus jannaschii]; 140 s-1 for adenosine (mutant enzyme Y136R, at pH 9.0 and 60°C) [Methanocaldococcus jannaschii]; 160 s-1 for S-methyl-5'-thioadenosine (pH and temperature not specified in the publication, wild-type enzyme) [Methanocaldococcus jannaschii]; 160 s-1 for S-methyl-5'-thioadenosine (wild type enzyme, at pH 9.0 and 60°C) [Methanocaldococcus jannaschii]; 200 s-1 for S-methyl-5'-thioadenosine (pH and temperature not specified in the publication, mutant enzyme E150R) [Methanocaldococcus jannaschii]; 200 s-1 for S-methyl-5'-thioadenosine (mutant enzyme E150R, at pH 9.0 and 60°C) [Methanocaldococcus jannaschii]; 220 s-1 for S-methyl-5'-thioadenosine (pH and temperature not specified in the publication, mutant enzyme Y136R) [Methanocaldococcus jannaschii]; 220 s-1 for S-methyl-5'-thioadenosine (mutant enzyme Y136R, at pH 9.0 and 60°C) [Methanocaldococcus jannaschii]
kcat/KM: 19 mM-1 s-1 for S-methyl-5'-thioadenosine (pH and temperature not specified in the publication, mutant enzyme Y136R/E150R) [Methanocaldococcus jannaschii]; 19 mM-1 s-1 for S-methyl-5'-thioadenosine (mutant enzyme Y136R/E150R, at pH 9.0 and 60°C) [Methanocaldococcus jannaschii]; 750 mM-1 s-1 for adenosine (mutant enzyme E150R, at pH 9.0 and 60°C) [Methanocaldococcus jannaschii]; 750 mM-1 s-1 for adenosine (wild type enzyme, at pH 9.0 and 60°C) [Methanocaldococcus jannaschii]; 1100 mM-1 s-1 for S-methyl-5'-thioadenosine (pH and temperature not specified in the publication, wild-type enzyme) [Methanocaldococcus jannaschii]; 1100 mM-1 s-1 for S-methyl-5'-thioadenosine (wild type enzyme, at pH 9.0 and 60°C) [Methanocaldococcus jannaschii]; 2900 mM-1 s-1 for adenosine (mutant enzyme Y136R, at pH 9.0 and 60°C) [Methanocaldococcus jannaschii]; 4200 mM-1 s-1 for S-methyl-5'-thioadenosine (pH and temperature not specified in the publication, mutant enzyme E150R) [Methanocaldococcus jannaschii]; 4200 mM-1 s-1 for S-methyl-5'-thioadenosine (mutant enzyme E150R, at pH 9.0 and 60°C) [Methanocaldococcus jannaschii]; 11000 mM-1 s-1 for S-methyl-5'-thioadenosine (pH and temperature not specified in the publication, mutant enzyme Y136R) [Methanocaldococcus jannaschii]; 11000 mM-1 s-1 for S-methyl-5'-thioadenosine (mutant enzyme Y136R, at pH 9.0 and 60°C) [Methanocaldococcus jannaschii]
Function: metabolism (the enzyme is involved in the recycling of 5'-deoxyadenosine, whereupon the 5'-deoxyribose moiety of 5'-deoxyinosine is further metabolized to deoxyhexoses used for the biosynthesis of aromatic amino acids in methanogens) [Methanocaldococcus jannaschii]
Variants: C294S (the wild-type and the C294S mutant strains are stable after heating for 10 min at 60°C) [Methanocaldococcus jannaschii]; E150R (less thermostable than wild-type enzyme, stable for only 10 min at 50°C) [Methanocaldococcus jannaschii]; E150R (the mutant shows about 4fold increased activity compared to the wild type) [Methanocaldococcus jannaschii]; Y136R (less thermostable than wild-type enzyme, stable for only 10 min at 50°C) [Methanocaldococcus jannaschii]; Y136R (the mutant shows about 10fold increased activity compared to the wild type) [Methanocaldococcus jannaschii]; Y136R/E150R (no activity with adenosine) [Methanocaldococcus jannaschii]; Y136R/E150R (the mutant shows strongly reduced activity compared to the wild type) [Methanocaldococcus jannaschii]
Subunits: tetramer (4 * 57500) [Methanocaldococcus jannaschii]
Molecular weight: 57500 Da (4 * 57500) [Methanocaldococcus jannaschii]; 230000 Da (gel filtration) [Methanocaldococcus jannaschii]
pH optimum: 9 [Methanocaldococcus jannaschii]
Temperature optimum: 60 °C [Methanocaldococcus jannaschii]
Thermal stability: 50 °C (10 min, mutant enzyme Y136R/E150R loses 65% of its activity, mutant enzyme Y136R loses 20% of its activity, mutant enzyme E150R loses% of its activity) [Methanocaldococcus jannaschii]; 60 °C (10 min, wild-type enzyme loses 10% of its activity, mutant enzyme Y136R loses 60% of its activity, mutant enzyme E150R loses 75% of its activity) [Methanocaldococcus jannaschii]; 60-70 °C (the enzyme shows 90% of retained activity after 10 min at 60°C and 34% of retained activity after 10 min at 70°C) [Methanocaldococcus jannaschii]; 70 °C (10 min, mutant enzyme loses 66% of its activity) [Methanocaldococcus jannaschii]
Cloning: expressed in Escherichia coli CodonPlus(DE3)-RIL cells [Methanocaldococcus jannaschii]; expression in Escherichia coli [Methanocaldococcus jannaschii]
Names used: DadD [Methanocaldococcus jannaschii]; MJ1541 [Methanocaldococcus jannaschii]; MJ1541 (locus name) [Methanocaldococcus jannaschii]; MtaD [Methanocaldococcus jannaschii]

Guan, R.; Ho, M.C.; Froehlich, R.F.; Tyler, P.C.; Almo, S.C.; Schramm, V.L. Methylthioadenosine deaminase in an alternative quorum sensing pathway in Pseudomonas aeruginosa (2012), Biochemistry, 51, 9094-9103.
Organisms: Pseudomonas aeruginosa
Protein: PA3170 (Q9HZ64)
Natural substrates and products: S-methyl-5'-thioadenosine + H2O -> S-methyl-5'-thioinosine + NH3 (40fold greater catalytic efficiency for S-methyl-5'-thioadenosine than for adenosine)
Substrates and products: adenosine + H2O -> inosine + NH3; the enzyme is inactive with adenine, S-adenosylhomocysteine and guanosine
Metals and ions: Zn2+ (contains zinc)
Inhibitors (-): 2'-deoxycoformycin; 5'-methylthio-2'-deoxycoformycin; 5'-methylthiocoformycin; 5'-phenylthio-2'-deoxycoformycin; 5'-propylthio-2'-deoxycoformycin; coformycin
Ki: 0.0000000048 mM for 5'-methylthiocoformycin (at pH 7.4 and 25°C); 0.000000067 mM for 5'-propylthio-2'-deoxycoformycin (at pH 7.4 and 25°C); 0.00000008 mM for 5'-methylthio-2'-deoxycoformycin (at pH 7.4 and 25°C); 0.00000013 mM for 5'-phenylthio-2'-deoxycoformycin (at pH 7.4 and 25°C); 0.000037 mM for 2'-deoxycoformycin (at pH 7.4 and 25°C); 0.00009 mM for coformycin (at pH 7.4 and 25°C)
IC50: 0.000003 mM for 5'-methylthiocoformycin (at pH 7.4 and 25°C)
KM: 0.0015 mM for S-methyl-5'-thioadenosine (at pH 7.4 and 25°C); 0.046 mM for adenosine (at pH 7.4 and 25°C)
kcat: 17.1 s-1 for adenosine (at pH 7.4 and 25°C); 24.6 s-1 for S-methyl-5'-thioadenosine (at pH 7.4 and 25°C)
kcat/KM: 370 mM-1 s-1 for adenosine (at pH 7.4 and 25°C); 16000 mM-1 s-1 for S-methyl-5'-thioadenosine (at pH 7.4 and 25°C)
Crystal structure: in complex with 5'-methylthiocoformycin, hanging or sitting drop vapor diffusion method, using 1.26 M sodium phosphate (monobasic) and 0.14 M potassium phosphate (dibasic) at a final pH of 5.6 at 18°C
Cloning: expressed in Escherichia coli BL21-CodonPlus(DE3)-RIPL cells
Purification: Ni-NTA column chromatography
Names used: MTA deaminase; MTADA; PA3170